Reaction: (5R)-5,6-dihydro-5-(thymidin-7-yl)thymidine in DNA (MNXM1090879) = a thymidine dimer in DNA (MNXM1090902)
Not balanced or not checked.
Compounds:
- (5R)-5,6-dihydro-5-(thymidin-7-yl)thymidine in DNA (MNXM1090879; rheaG:14387)
- a thymidine dimer in DNA (MNXM1090902; rheaG:14449)

The same reaction in each source database:
- Rhea: (5R)-5,6-dihydro-5-(thymidin-7-yl)thymidine in DNA = a thymidine dimer in DNA

Names: spore photoproduct lyase
EC numbers: 4.1.99.14 (spore photoproduct lyase)
Source identifiers: Rhea 56132
MetaNetX MNXR170646
